Gliclazide Action Pathway
Source: PathBank, through Pathway Commons. Organism: Homo sapiens.
Pathway Commons derived these pairs by rule from the database's reactions. Any PMIDs belong to those reactions, and may not test the pair.

Binary relations derived from the pathway's reactions:
Each of ABCC8, KCND2, KCNE2, KCNH2, KCNIP2 controls transport of the chemical potassium(1+) [PMID 9023774, 9230439, 9452476, 9831708, 10025409, 10219239 and 51 more].
ALG10B controls transport of the chemical potassium(1+).
Each of CACNA1A, CACNB1, GRIN1, GRIN2A, ORAI1 controls transport of the chemical calcium(2+) [PMID 1309948, 2457808, 2844759, 5961668, 6218823, 8107964 and 49 more].
Each of CACNA1C, CACNA2D2 controls transport of the chemical calcium(2+) [PMID 1309948, 2457808, 2844759, 5961668, 6218823, 7641683 and 63 more].
Each of CACNA1G, CACNA1H, GRIN3A, KCNQ2, KCNQ3, KCNQ4, KCNQ5 controls transport of the chemical calcium(2+).
Each of CHRNA4, CHRNB2 controls transport of the chemical potassium(1+); calcium(2+) [PMID 1309948, 2457808, 2844759, 5961668, 6218823, 8107964 and 49 more].
SLC2A2 controls transport of the chemical D-glucopyranose [PMID 1701966, 2182619, 2656669, 3103217, 3170580, 3399500 and 23 more].
Found in complexes with one another: CACNA1A, CACNA2D2, CACNB1.

Genes (23): ABCC8, ALG10B, CACNA1A, CACNA1C, CACNA1G, CACNA1H, CACNA2D2, CACNB1, CHRNA4, CHRNB2, GRIN1, GRIN2A, GRIN3A, KCND2, KCNE2, KCNH2, KCNIP2, KCNQ2, KCNQ3, KCNQ4, KCNQ5, ORAI1, SLC2A2
Small molecules (3): D-glucopyranose; calcium(2+); potassium(1+)